# albonoursin synthase
KEGG ortholog K21375
Symbol: albA
EC: 1.3.3.13

Functional classification
* KEGG Orthology (KO) > Not Included in Pathway or Brite > Unclassified: metabolism > Enzymes with EC numbers
* Enzymes > 1. Oxidoreductases > 1.3  Acting on the CH-CH group of donors > 1.3.3  With oxygen as acceptor > 1.3.3.13  albonoursin synthase

Cross-references
* COG: COG0778

References
* Lautru S et al. The albonoursin gene Cluster of S noursei biosynthesis of diketopiperazine metabolites independent of nonribosomal peptide synthetases. Chem Biol 9:1355-64 (2002) doi:10.1016/S1074-5521(02)00285-5
